Possible Homo sapiens genes, matched automatically to the figure's text: ATR, ATM, G6PD

Caption: Stress responses to aneuploidy and radiation. (a) Aneuploidy triggers both gene dosage imbalances and ER as well as proteotoxic stress. This leads together to oxidative stress and ROS accumulation. In turn, ROS can trigger JNK stress signalling. In parallel, cells activate p38 signalling, which can reduce the activity levels of the JNK pathway. In acentrosomal cells, the accumulation of ROS leads to induction of G6PD. This mechanism may also be present in aneuploid cells. It is likely that cells buffer JNK levels through p38 and potentially through G6PD to promote cytoprotective processes first, while higher levels of ROS and JNK activate apoptosis. (b) Radiation can trigger DNA damage. This activates primarily the DDR through the ATM/tefu–Chk2 and ATR/mei-41–Chk1 signalling branches. While both contribute to a genotoxic stress response through DNA repair, ATM/tefu–Chk2 mediates mostly p53-mediated apoptosis and can induce G2 cell cycle arrest after low-dose irradiation. ATR/mei-41–Chk1 signalling triggers G2 cell cycle arrest after strong irradiation. Additionally, the JNK stress signalling pathway is activated due to DNA damage. Both p53, which is activated through the DDR, and JNK mediate an apoptotic response in cells with high levels of DNA damage after irradiation. Similar to stress responses to aneuploidy, the involved pathways likely buffer apoptotic signalling to determine whether cells undergo cell cycle arrest and DNA repair or undergo cell death.
Paper: Genomic instability and cancer: lessons from Drosophila. Stephan U. Gerlach, et al. Open Biol. 2020 Jun;10(6):200060. PMC7333890, F2
Pathway figure: Stress responses to aneuploidy and radiation
